Organism: Homo sapiens

Regulation collected from pathway and interaction resources:
hsa-miR-27b targets the mRNA of [this gene product] [miRTarBase; PMID 25505194]

Intercellular roles and location: ecm, ion channel, ligand, secreted, transporter

Target: CRISP2
Identifier: P16562
Protein name: Cysteine-rich secretory protein 2